# CDX2 (caudal type homeobox 2)

Organism: Homo sapiens
Source: CollecTRI
Content: signed transcription factor to target gene interactions collected from curated and text-mined resources

Activated targets (71):
- ATOH1 (atonal bHLH transcription factor 1): ExTRI, NTNU curated; PMID 16831200
- GSPT1 (G1 to S phase transition 1): TRRUST (sign from the factor's usual mode); PMID 22580340
- SLC46A1 (solute carrier family 46 member 1): ExTRI, NTNU curated (sign from the factor's usual mode); PMID 23313509
- LCT (lactase): DoRothEA-A, ExTRI, HTRI, NTNU curated, SIGNOR, TFactS, TRRUST; PMID 10677375, 12459179, 16301215, 16480684, 17161847, 9148757
- CDH17 (cadherin 17): DoRothEA-A, ExTRI, GEREDB, NTNU curated, SIGNOR, TRRUST; PMID 12404231, 15732140, 16616718, 20568120
- SLC5A8 (solute carrier family 5 member 8): ExTRI, GEREDB, NTNU curated; PMID 19900445
- KLF4 (KLF transcription factor 4): ExTRI, GEREDB, NTNU curated, TRRUST; PMID 11521200, 23202735
- MS4A12 (membrane spanning 4-domains A12): GEREDB (sign from the factor's usual mode); PMID 19781065
- ATRX (ATRX chromatin remodeler): ExTRI, NTNU curated (sign from the factor's usual mode); PMID 22240898
- CCL25 (C-C motif chemokine ligand 25): CytReg; PMID 16517733
- APC (APC regulator of Wnt signaling pathway): ExTRI, NTNU curated, TRRUST; PMID 23393221, 24501326
- CDKN1A (cyclin dependent kinase inhibitor 1A): ExTRI, NTNU curated, TRRUST; PMID 12970742, 17468517
- SI (sucrase-isomaltase): DoRothEA-A, ExTRI, GEREDB, NTNU curated, TFactS; PMID 10889158, 11283019, 11408257, 12060663, 16480684, 16574312, 17466947, 18005670, 20133952, 9679043
- SP1 (Sp1 transcription factor): GEREDB, TRRUST (sign from the factor's usual mode); PMID 16616718, 22580340
- B3GALT5 (beta-1,3-galactosyltransferase 5): ExTRI, GEREDB, NTNU curated; PMID 12855703
- TFF3 (trefoil factor 3): ExTRI, NTNU curated, SIGNOR, TRRUST; PMID 17182120
- UGT2B15 (UDP glucuronosyltransferase family 2 member B15): TRRUST (sign from the factor's usual mode); PMID 20070244
- CLDN2 (claudin 2): ExTRI, NTNU curated, TFactS; PMID 11934881
- SOX2 (SRY-box transcription factor 2): ExTRI, NTNU curated; PMID 21036460
- UGT1A9 (UDP glucuronosyltransferase family 1 member A9): ExTRI, NTNU curated; PMID 15044625
- UGT2B17 (UDP glucuronosyltransferase family 2 member B17): TRRUST (sign from the factor's usual mode); PMID 20070244
- RETNLB (resistin like beta): GEREDB; PMID 15576623
- SLC5A1 (solute carrier family 5 member 1): ExTRI, GEREDB, NTNU curated (sign from the factor's usual mode); PMID 18656622
- HNF1A (HNF1 homeobox A): GEREDB; PMID 16788384
- MOK (MOK protein kinase): ExTRI, NTNU curated; PMID 15327990
- PCNA (proliferating cell nuclear antigen): ExTRI, NTNU curated; PMID 11743638
- ACAT2 (acetyl-CoA acetyltransferase 2): ExTRI, NTNU curated, TRRUST; PMID 12518221, 16274362
- INS (insulin): ExTRI, NTNU curated, SIGNOR; PMID 12783165, 16002547, 7698771
- GCG (glucagon): ExTRI, NTNU curated; PMID 10506141, 11773447, 14765989, 16574312, 17263687, 17901057, 9933606
- FUT2 (fucosyltransferase 2 (H blood group)): SIGNOR, TRRUST; PMID 22547830
- UGT1A8 (UDP glucuronosyltransferase family 1 member A8): DoRothEA-A, ExTRI, HTRI, NTNU curated, SIGNOR, TRRUST; PMID 15044625, 15364550
- HBEGF (heparin binding EGF like growth factor): ExTRI, NTNU curated; PMID 12223343
- MUC17 (mucin 17, cell surface associated): TRRUST (sign from the factor's usual mode); PMID 16737958
- MGAM (maltase-glucoamylase): ExTRI, NTNU curated (sign from the factor's usual mode); PMID 20425755
- MUC2 (mucin 2, oligomeric mucus/gel-forming): DoRothEA-A, ExTRI, HTRI, NTNU curated, SIGNOR, TRRUST; PMID 12559945, 14525978, 16118348
- ALPI (alkaline phosphatase, intestinal): ExTRI, NTNU curated (sign from the factor's usual mode); PMID 15774940
- DSC2 (desmocollin 2): DoRothEA-A, ExTRI, HTRI, NTNU curated, TRRUST; PMID 18819935
- TAP1 (transporter 1, ATP binding cassette subfamily B member): ExTRI, NTNU curated; PMID 10964750
- VDR (vitamin D receptor): ExTRI, GEREDB, NTNU curated, TRRUST (sign from the factor's usual mode); PMID 11450701, 16604479, 16883525, 19960008, 9933478
- BMP4 (bone morphogenetic protein 4): ExTRI, GEREDB, NTNU curated; PMID 19890878
- CFTR (CF transmembrane conductance regulator): ExTRI, NTNU curated, Pavlidis2021, TRRUST; PMID 19782160, 22671145
- AXIN2 (axin 2): ExTRI, NTNU curated, TRRUST; PMID 23393221, 24501326
- UGT2B7 (UDP glucuronosyltransferase family 2 member B7): ExTRI, GEREDB, NTNU curated; PMID 16788384
- GLB1 (galactosidase beta 1): ExTRI, NTNU curated; PMID 10611160, 10677375
- TLR4 (toll like receptor 4): ExTRI, NTNU curated; PMID 21862578
- NR1I2 (nuclear receptor subfamily 1 group I member 2): ExTRI, NTNU curated (sign from the factor's usual mode); PMID 22815676
- GSTP1 (glutathione S-transferase pi 1): ExTRI, NTNU curated, TRRUST (sign from the factor's usual mode); PMID 22580340
- ABCB1 (ATP binding cassette subfamily B member 1): ExTRI, GEREDB, NTNU curated, TRRUST; PMID 20699370
- DPP4 (dipeptidyl peptidase 4): ExTRI, GEREDB, NTNU curated; PMID 16480684, 21284881
- CDX4 (caudal type homeobox 4): ExTRI, NTNU curated; PMID 20933081
- HEPH (hephaestin): ExTRI, GEREDB, NTNU curated, TRRUST; PMID 15825077
- TAL1 (TAL bHLH transcription factor 1, erythroid differentiation factor): Pavlidis2021; PMID 28065741
- BCL2 (BCL2 apoptosis regulator): ExTRI, NTNU curated; PMID 10692454
- CLDN1 (claudin 1): ExTRI, NTNU curated; PMID 22719836
- S100G (S100 calcium binding protein G): ExTRI, NTNU curated; PMID 15217781, 8665895
- PSMB9 (proteasome 20S subunit beta 9): ExTRI, NTNU curated; PMID 10964750
- CDX2 (caudal type homeobox 2): ExTRI, NTNU curated; PMID 17468517, 22326557
- SLC15A1 (solute carrier family 15 member 1): ExTRI, GEREDB, NTNU curated, TRRUST; PMID 16616718, 18575574, 19549526
- VIL1 (villin 1): SIGNOR; PMID 19371634
- REG4 (regenerating family member 4): ExTRI, NTNU curated, TRRUST; PMID 23133598
- GSK3B (glycogen synthase kinase 3 beta): ExTRI, NTNU curated, TRRUST (sign from the factor's usual mode); PMID 23393221, 24501326
- ELMO3 (engulfment and cell motility 3): ExTRI, GEREDB, NTNU curated, TRRUST; PMID 20127720
- SLC9A2 (solute carrier family 9 member A2): TRRUST (sign from the factor's usual mode); PMID 11254504
- IFNE (interferon epsilon): ExTRI, NTNU curated (sign from the factor's usual mode); PMID 24348910
- CA1 (carbonic anhydrase 1): ExTRI, NTNU curated (sign from the factor's usual mode); PMID 8612644
- GUCY2C (guanylate cyclase 2C): DoRothEA-A, ExTRI, GEREDB, NTNU curated, TRRUST; PMID 10889158, 11684084, 16361536, 16618413
- UGT1A10 (UDP glucuronosyltransferase family 1 member A10): DoRothEA-A, ExTRI, HTRI, NTNU curated, SIGNOR, TRRUST; PMID 15044625, 15364550, 24239897
- MEP1A (meprin A subunit alpha): DoRothEA-A, ExTRI, IntAct, NTNU curated, SIGNOR, TRRUST (sign from the factor's usual mode); PMID 22326557
- IAPP (islet amyloid polypeptide): ExTRI, NTNU curated (sign from the factor's usual mode); PMID 15774940
- FURIN (furin, paired basic amino acid cleaving enzyme): ExTRI, NTNU curated (sign from the factor's usual mode); PMID 16239403
- SLC10A2 (solute carrier family 10 member 2): ExTRI, NTNU curated; PMID 22016432

Repressed targets (7):
- CDX1 (caudal type homeobox 1): ExTRI, NTNU curated; PMID 11997022, 19725873, 23382958
- POU5F1 (POU class 5 homeobox 1): ExTRI, GEREDB, NTNU curated; PMID 15788452, 18067887, 20081188, 20485553, 23649632
- SHH (sonic hedgehog signaling molecule): ExTRI, NTNU curated; PMID 20199401
- CDKN2A (cyclin dependent kinase inhibitor 2A): ExTRI, NTNU curated; PMID 17468517
- CCND1 (cyclin D1): ExTRI, NTNU curated; PMID 17468517
- PTGS2 (prostaglandin-endoperoxide synthase 2): ExTRI, GEREDB, NTNU curated, TRRUST; PMID 15013430, 17876541
- IGFBP3 (insulin like growth factor binding protein 3): ExTRI, NTNU curated, TRRUST; PMID 17297462
